laminin
Organism: Homo sapiens
Source: Matrisome, functional category of intercellular communication
Parent category: ecm

Members (13):
- , LAMA1, LAMA2, LAMA3, LAMA4, LAMA5, LAMB1, LAMB2, LAMB3, LAMB4, LAMC1, LAMC2, LAMC3